Reaction catalysed:
- galactitol(out) + N(pros)-phospho-L-histidyl-[protein] = galactitol 1-phosphate(in) + L-histidyl-[protein]
Rhea reactions: galactitol(out) + N(pros)-phospho-L-histidyl-[protein] = galactitol 1-phosphate(in) + L-histidyl-[protein] (RHEA:49248)

Swiss-Prot proteins (4 in 4 organisms):
- Escherichia coli (strain K12): gatB (P37188)
- Escherichia coli O157:H7: gatB (P0A436)
- Escherichia coli O6:H1 (strain CFT073 / ATCC 700928 / UPEC): gatB (P0A435)
- Shigella flexneri: gatB (P0A437)

This is EC 2.7.1.200, protein-N(pi)-phosphohistidine--galactitol phosphotransferase.
Other names: galactitol PTS permease
Class: Transferases (EC 2.-.-.-) > Transferring phosphorus-containing groups (EC 2.7.-.-) > Phosphotransferases with an alcohol group as acceptor (EC 2.7.1.-)
Comments:
- This enzyme is a component (known as enzyme II) of a phosphoenolpyruvate (PEP)-dependent, sugar transporting phosphotransferase system (PTS).
- The system, which is found only in prokaryotes, simultaneously transports its substrate from the periplasm or extracellular space into the cytoplasm and phosphorylates it.
- The phosphate donor, which is shared among the different systems, is a phospho-carrier protein of low molecular mass that has been phosphorylated by EC 2.7.3.9.
- Enzyme II, on the other hand, is specific for a particular substrate, although in some cases alternative substrates can be transported with lower efficiency.
- The reaction involves a successive transfer of the phosphate group to several amino acids within the enzyme before the final transfer to the substrate.
- Formerly EC 2.7.1.69.
